MNXR151703: 2 hydroxymuconic semi aldehyde m xylene

Reaction: acetate + 2-hydroxypenta-2,4-dienoic acid = 2-Hydroxy-6-keto-2,4-heptadienoate + H2O
Not balanced or not checked.
Compounds:
- acetate (MNXM26; chebi:30089), C2H3O2, charge -1, SMILES CC(=O)[O-]
- 2-hydroxypenta-2,4-dienoic acid (MNXM733877; chebi:18355), C5H6O3, charge 0, SMILES C=CC=C(O)C(=O)O
- 2-Hydroxy-6-keto-2,4-heptadienoate (MNXM728371; biggM:cchoxod)
- H2O (WATER; mnx:WATER), H2O, charge 0, SMILES [H]O[H]
EC numbers: 3.7.1; 3.7.1.-

The same reaction in each source database:
- BiGG HMSH3 (2 hydroxymuconic semi aldehyde m xylene): Acetate + H+ + 2-Oxopent-4-enoate = H2O H2O + 2-Hydroxy-6-keto-2,4-heptadienoate
